L-tryptophan biosynthesis in Campylobacter jejuni subsp. jejuni serotype O:2 (strain ATCC 700819 / NCTC 11168)

Class: Amino-acid biosynthesis

Sub-pathway: L-tryptophan from chorismate
Step 3 of 5: N-(5'-phosphoribosyl)anthranilate isomerase, gene trpF (Cj0347), UniProt Q9PIF3, EC 5.3.1.24
  N-(5-phospho-beta-D-ribosyl)anthranilate = 1-(2-carboxyphenylamino)-1-deoxy-D-ribulose 5-phosphate [RHEA:21540]
  Evidence for the pathway: by sequence model
Step 4 of 5: Indole-3-glycerol phosphate synthase, gene trpC (Cj0498), UniProt Q9PI11, EC 4.1.1.48
  1-(2-carboxyphenylamino)-1-deoxy-D-ribulose 5-phosphate + H(+) = (1S,2R)-1-C-(indol-3-yl)glycerol 3-phosphate + CO2 + H2O [RHEA:23476]
  Evidence for the pathway: by sequence model
Step 5 of 5: Tryptophan synthase alpha chain, gene trpA (Cj0349), UniProt Q9PIF1, EC 4.2.1.20
  (1S,2R)-1-C-(indol-3-yl)glycerol 3-phosphate + L-serine = D-glyceraldehyde 3-phosphate + L-tryptophan + H2O [RHEA:10532]
  Function: The alpha subunit is responsible for the aldol cleavage of indoleglycerol phosphate to indole and glyceraldehyde 3-phosphate.
  Evidence for the pathway: by sequence model
Step 5 of 5: Tryptophan synthase beta chain, gene trpB (Cj0348), UniProt Q9PIF2, EC 4.2.1.20
  (1S,2R)-1-C-(indol-3-yl)glycerol 3-phosphate + L-serine = D-glyceraldehyde 3-phosphate + L-tryptophan + H2O [RHEA:10532]
  Cofactors: pyridoxal 5'-phosphate
  Evidence for the pathway: by sequence model
